beta-glucan degradation locus of Listeria innocua (PUL0005)

Experimentally studied polysaccharide utilization locus (dbCAN-PUL).
Substrate: beta-glucan
Direction: degradation
Organism: Listeria innocua
Genome: NC_003212, 1844298-1849726
Loci: LIN_RS09480-LIN_RS09485 (Lin1839-Lin1840)
Evidence: enzyme activity assay, crystallization
PMID: 26886583
CAZyme families: GH3,GH94
Paper: Functional and Structural Analysis of a beta-Glucosidase Involved in beta-1,2-Glucan Metabolism in Listeria innocua. 26886583, PLoS One. 2016 Feb 17;11(2):e0148870. doi: 10.1371/journal.pone.0148870. eCollection 2016.

Despite the presence of beta-1,2-glucan in nature, few beta-1,2-glucan degrading enzymes have been reported to date. Recently, the Lin1839 protein from Listeria innocua was identified as a 1,2-beta-oligoglucan phosphorylase. Since the adjacent lin1840 gene in the gene cluster encodes a putative glycoside hydrolase family 3 beta-glucosidase, we hypothesized that Lin1840 is also involved in beta-1,2-glucan dissimilation. Here we report the functional and structural analysis of Lin1840. A recombinant Lin1840 protein (Lin1840r) showed the highest hydrolytic activity toward sophorose (Glc-beta-1,2-Glc) among beta-1,2-glucooligosaccharides, suggesting that Lin1840 is a beta-glucosidase involved in sophorose degradation. The enzyme also rapidly hydrolyzed laminaribiose (beta-1,3), but not cellobiose (beta-1,4) or gentiobiose (beta-1,6) among beta-linked gluco-disaccharides. We determined the crystal structures of Lin1840r in complexes with sophorose and laminaribiose as productive binding forms. In these structures, Arg572 forms many hydrogen bonds with sophorose and laminaribiose at subsite +1, which seems to be a key factor for substrate selectivity. The opposite side of subsite +1 from Arg572 is connected to a large empty space appearing to be subsite +2 for the binding of sophorotriose (Glc-beta-1,2-Glc-beta-1,2-Glc) in spite of the higher Km value for sophorotriose than that for sophorose. The conformations of sophorose and laminaribiose are almost the same on the Arg572 side but differ on the subsite +2 side that provides no interaction with a substrate. Therefore, Lin1840r is unable to distinguish between sophorose and laminaribiose as substrates. These results provide the first mechanistic insights into beta-1,2-glucooligosaccharide recognition by beta-glucosidase.

Genes in order:

LIN_RS09480, 1-3261 (-): CAZyme, GH94
LIN_RS09485, 3258-5429 (-): CAZyme, GH3